MNXR170029: reaction in the MetaNetX namespace

Reaction: 2 adenosylcob(III)alamin + 2 triphosphate + A = 2 Vitamin B12r + AH2 + 2 ATP
Not balanced or not checked.
Compounds:
- adenosylcob(III)alamin (MNXM1104551; chebi:18408), C72H100CoN18O17P, charge 0, SMILES CC1=CC2=C(C=C1C)[N+]1=CN2[C@H]2O[C@H](CO)[C@@H](OP(=O)([O-])O[C@H](C)CNC(=O)CC[C@@]3(C)C4=C(C)C5=[N+]6C(=CC7=[N+]8C(=C(C)C9=[N+]%10[C@@](C)([C@@H]([C@@H]3CC(N)=O)N4[Co-3]168%10C[C@H]1O[C@@H](N3C=NC4=C3N=CN=C4N)[C@H](O)[C@@H]1O)[C@@](C)(CC(N)=O)[C@@H]9CCC(N)=O)[C@@](C)(CC(N)=O)[C@@H]7CCC(N)=O)C(C)(C)[C@@H]5CCC(N)=O)[C@H]2O
- triphosphate (MNXM332; chebi:18036), O10P3, charge -5, SMILES O=P([O-])([O-])OP(=O)([O-])OP(=O)([O-])[O-]
- A (MNXM35; chebi:13193), H4*, charge 0, SMILES [H][*]([H])([H])[H]
- Vitamin B12r (MNXM1104738; seedM:cpd00423), C62H87CoN13O14P, charge -1, SMILES CC1=C(C)C=C2C(=C1)N1C=[N+]2[C@H]2O[C@H](CO)[C@@H](OP(=O)([O-])O[C@H](C)CNC(=O)CC[C@@]3(C)C4=C(C)C5=[N+]6C(=CC7=C(CCC(N)=O)[C@](C)(CC(N)=O)C8=C(C)C9=[N+]%10[C@@](C)([C@@H]([C@@H]3CC(N)=O)N4[Co-3]16%10N78)[C@@](C)(CC(N)=O)[C@@H]9CCC(N)=O)C(C)(C)[C@@H]5CCC(N)=O)[C@H]2O
- AH2 (MNXM1105763; chebi:17499), H4*, charge 0, SMILES [H][*]([H])([H])[H]
- ATP (MNXM3; chebi:30616), C10H12N5O13P3, charge -4, SMILES NC1=NC=NC2=C1N=CN2[C@@H]1O[C@H](COP(=O)([O-])OP(=O)([O-])OP(=O)([O-])[O-])[C@@H](O)[C@H]1O

The same reaction in each source database:
- Rhea 53304: 2 cob(II)alamin + AH2 + 2 ATP = 2 adenosylcob(III)alamin + 2 triphosphate + A + 2 H(+)
